UCN
Organism: Homo sapiens
Source: CellChatDB complex, pathway

Members (5):
1. CRHR1, CRHR2, UCN, UCN2, UCN3